# Vittatine
KEGG compound C12193
Also called: (3beta,5alpha,13beta,19alpha)-1,2-Didehydro-crinan-3-ol

Properties:
- Formula: C16H17NO3
- Exact mass: 271.1208
- Mol weight: 271.3111

Reactions:
- (-)-8-Demethylmaritidine <=> Vittatine (R11760)
- Vittatine <=> Haemanthamine (R11761)

Pathways:
- Isoquinoline alkaloid biosynthesis (map00950)

Cross-references:
- CAS: 510-69-0
- PubChem: 14339
- ChEBI: 68310
- KNApSAcK: C00024446
- NIKKAJI: J14.000G
